SR9009
Mus musculus, Comparative Toxicogenomics Database, MeSH C572451

SR9009 results in increased expression of mRNA:
- Cyp11a1, Hsd17b3, Nr1d1, Star (PMID 33297044)

SR9009 results in decreased expression of mRNA:
- Bmal1, Dbp, Per2 (PMID 33297044)

SR9009 results in increased expression of protein:
- Nr1d1, Star (PMID 33297044)

SR9009 results in decreased expression of protein:
- Bmal1 (PMID 33297044)

Interactions in context:
- SR9009 inhibits the reaction [bisphenol A results in increased expression of BMAL1 protein] (PMID 33297044)
- SR9009 inhibits the reaction [bisphenol A results in increased expression of DBP mRNA] (PMID 33297044)
- SR9009 inhibits the reaction [bisphenol A results in decreased expression of HSD17B3 mRNA] (PMID 33297044)
- SR9009 inhibits the reaction [bisphenol A results in decreased expression of HSD3B2 mRNA] (PMID 33297044)
- SR9009 inhibits the reaction [bisphenol A results in decreased expression of NR1D1 protein] (PMID 33297044)
- SR9009 inhibits the reaction [bisphenol A results in increased expression of PER2 mRNA] (PMID 33297044)
- SR9009 inhibits the reaction [bisphenol A results in decreased expression of STAR protein] (PMID 33297044)

Effects on cell and tissue processes:
- SR9009 inhibits the reaction [bisphenol A affects circadian regulation of gene expression], in Leydig Cells (PMID 33297044)
- SR9009 inhibits the reaction [bisphenol A results in increased negative regulation of testosterone biosynthetic process], in Leydig Cells (PMID 33297044)
- SR9009 affects regulation of testosterone biosynthetic process, in Leydig Cells (PMID 33297044)
